CCDC110 (Homo sapiens): relations recorded in Comparative Toxicogenomics Database
Gene-to-gene relations here were derived automatically, often by joining two papers through a shared chemical. They need not mean that one gene acts on the other.

CCDC110 is affected by 17beta-estradiol [PMID 31614463]; BKM120 [PMID 36139627]; CGP 52608 [PMID 28238834]; Cuprizon [PMID 34122009]; aflatoxin B1 [PMID 30157460]; benzo[a]pyrene [PMID 30157460]; bisphenol A [PMID 31601247]; cannabidiol [PMID 34122009]; cyclosporin A [PMID 20106945]; dioxygen [PMID 26516004]; fulvestrant [PMID 31601247]; melphalan [PMID 22363485]; methylmercury chloride [PMID 28001369]; perfluorooctane-1-sulfonic acid [PMID 27153767]; sodium arsenite [PMID 29301061]; sotorasib [PMID 36139627]; trametinib [PMID 36139627]; trichostatin A [PMID 24935251]; valproic acid [PMID 24935251].
CCDC110 is in a complex with RORA.